MNXR157481: Glucuronidation of des-isopropyl-dihydro-fluvastatin-tetranor

Reaction: UDP + Des-isopropyl-dihydro-fluvastatin-tetranor-glucuronide = UDP-alpha-D-glucuronate + Des-isopropyl-dihydro-fluvastatin-tetranor
Mass and charge balanced.
Compounds:
- UDP (MNXM1102128; chebi:58223), C9H11N2O12P2, charge -3, SMILES O=C1C=CN([C@@H]2O[C@H](COP(=O)([O-])OP(=O)([O-])[O-])[C@@H](O)[C@H]2O)C(=O)N1
- Des-isopropyl-dihydro-fluvastatin-tetranor-glucuronide (MNXM744703; biggM:fvstetglu), C23H21FNNaO8, charge 0, SMILES O=C(CCC1=C(C2=CC=C(F)C=C2)C2=CC=CC=C2N1C1OC(C(=O)O)C(O)C(O)C1O)O[Na]
- UDP-alpha-D-glucuronate (MNXM1104890; chebi:58052), C15H19N2O18P2, charge -3, SMILES O=C1C=CN([C@@H]2O[C@H](COP(=O)([O-])OP(=O)([O-])O[C@H]3O[C@H](C(=O)[O-])[C@@H](O)[C@H](O)[C@H]3O)[C@@H](O)[C@H]2O)C(=O)N1
- Des-isopropyl-dihydro-fluvastatin-tetranor (MNXM744702; biggM:fvstet), C17H13FNNaO2, charge 0, SMILES O=C(CCC1=C(C2=CC=C(F)C=C2)C2=CC=CC=C2N1)O[Na]

The same reaction in each source database:
- BiGG FVSTETGLUhc (Glucuronidation of des-isopropyl-dihydro-fluvastatin-tetranor): H+ + UDP C9H11N2O12P2 + Des-isopropyl-dihydro-fluvastatin-tetranor-glucuronide = UDP-D-glucuronate + Des-isopropyl-dihydro-fluvastatin-tetranor
